L-arabinose degradation via L-ribulose in Escherichia coli O6:H1 (strain CFT073 / ATCC 700928 / UPEC)

Class: Carbohydrate degradation

Sub-pathway: D-xylulose 5-phosphate from L-arabinose (bacterial route)
Step 1 of 3: L-arabinose isomerase, gene araA (c0074), UniProt Q8FL89, EC 5.3.1.4
  beta-L-arabinopyranose = L-ribulose [RHEA:14821]
  Cofactors: Mn(2+)
  Function: Catalyzes the conversion of L-arabinose to L-ribulose.
  Evidence for the pathway: by sequence model
Step 2 of 3: Ribulokinase, gene araB (c0075), UniProt Q8FL88, EC 2.7.1.16
  D-ribulose + ATP = D-ribulose 5-phosphate + ADP + H(+) [RHEA:17601]
  L-ribulose + ATP = L-ribulose 5-phosphate + ADP + H(+) [RHEA:22072]
  Evidence for the pathway: by sequence model
